# SAM regulon

Organism: Clostridium sp. OhILAs
Source: RegPrecise 3
Regulator type: RNA regulatory element
Size: 7 genes in 4 operons
Method: comparative genomics reconstruction; positions are relative to the first gene's start codon

Regulated operons:
- metQ4. Element: ACTCTTATCGAGAGC... at -310 (score 92.2). Genes: metQ4 (Clos_0544): Methionine ABC transporter substrate-binding protein.
- metF-msd-metH. Element: ACTTATCAAGAGAGG... at -450 (score 93.4); TTTTATCGAGAGAGG... at -274 (score 89.3). Genes: metF (Clos_0078): 5,10-methylenetetrahydrofolate reductase (EC 1.5.1.20); msd (Clos_0079): Methionine synthase activation domain (EC 2.1.1.13); metH (Clos_0080): 5-methyltetrahydrofolate--homocysteine methyltransferase (EC 2.1.1.13).
- hom-COG2606. Element: ATCTTTATCCAGAGT... at -492 (score 30.7). Genes: hom (Clos_2186): Homoserine dehydrogenase (EC 1.1.1.3); COG2606 (Clos_2185): YbaK family protein.
- metK. Element: TGCCTTATCAAGAGC... at -367 (score 90). Genes: metK (Clos_2531): S-adenosylmethionine synthetase (EC 2.5.1.6).

Biological process: Methionine biosynthesis
Effector: S-adenosylmethionine
Regulator family: RF00162
Regulog: SAM - Clostridiaceae
